Target: hsa-miR-210-5p
Organism: Homo sapiens
Identifier: MIMAT0026475

Regulation collected from pathway and interaction resources:
1. HIF1A (Hypoxia-inducible factor 1-alpha) induces transcription of hsa-miR-210-5p [TransmiR; PMID 17194750, 18316553, 20308562, 21555452, 22977270, 23712003, 24517586, 24767210, 25129238, 27783707]
2. EPAS1 (Endothelial PAS domain-containing protein 1) induces transcription of hsa-miR-210-5p [TransmiR; PMID 24517586, 24951777]
3. NFKB1 (Nuclear factor NF-kappa-B p105 subunit) induces transcription of hsa-miR-210-5p [TransmiR; PMID 25341039, 25833255]
4. ELK1 (ETS domain-containing protein Elk-1) induces transcription of hsa-miR-210-5p [TransmiR; PMID 25341039]
5. TP53 (Cellular tumor antigen p53) represses transcription of hsa-miR-210-5p [TransmiR; PMID 26886852]
6. VHL (von Hippel-Lindau disease tumor suppressor) induces transcription of hsa-miR-210-5p [TransmiR; PMID 18316553]